Osmoregulated periplasmic glucan (OPG) biosynthesis in Pseudomonas putida (strain ATCC 700007 / DSM 6899 / JCM 31910 / BCRC 17059 / LMG 24140 / F1)

Class: Glycan metabolism

Member: Glucans biosynthesis glucosyltransferase H, gene opgH (Pput_4899), UniProt A5WA59, EC 2.4.1.-
  Location: Cell inner membrane; Multi-pass membrane protein
  Function: Involved in the biosynthesis of osmoregulated periplasmic glucans (OPGs).
  Evidence for the pathway: by sequence model
